Ortholog: Ascoviridae DNA polymerase
KEGG ortholog K26366
Symbol: ORF1
EC: 2.7.7.7

Functional classification:
* KEGG Orthology (KO) > Brite Hierarchies > Viral protein families > Viral proteins
* Enzymes > 2. Transferases > 2.7  Transferring phosphorus-containing groups > 2.7.7  Nucleotidyltransferases > 2.7.7.7  DNA-directed DNA polymerase
* Viral proteins > dsDNA viruses > Ascoviridae

Cross-references:
* GO: 0003887

References:
* Pellock BJ et al. Sequence, function, and phylogenetic analysis of an ascovirus DNA polymerase gene. Virology 216:146-57 (1996) PMID:8614981
